MNXR198840: R Propane 1 2 diol dehydratase

Reaction: (R)-Propane-1,2-diol (MNXM1364597) = propanal (MNXM821) + H2O (WATER)
Not balanced or not checked.

The same reaction in each source database:
- BiGG 12PPDRDH (R Propane 1 2 diol dehydratase): H2O H2O + Propanal = (R)-Propane-1,2-diol
